KEOPS complex subunit Cgi121
KEGG ortholog K09119
Symbol: cgi121

Functional classification
  KEGG Orthology (KO) > Brite Hierarchies > Protein families: genetic information processing > Transfer RNA biogenesis
  Transfer RNA biogenesis > Prokaryotic type > tRNA modification factors > KEOPS/EKC complex

Cross-references
  COG: COG1617

References
  Perrochia L et al. In vitro biosynthesis of a universal t6A tRNA modification in Archaea and Eukarya. Nucleic Acids Res 41:1953-64 (2013) PMID:23258706
